Drug: Cladribine (JAN/USP/INN)
KEGG drug D01370
Also called: Leustatin (TN); Mavenclad (TN)

## Properties
- Formula: C10H12ClN5O3
- Exact mass: 285.0629
- Mol weight: 285.69

## Efficacy
- Antineoplastic, Antimetabolite

## Diseases
- Hairy-cell leukemia
- Multiple sclerosis

## Targets
- RRM1
- DNA polymerase

## Pathways of the targets
- Purine metabolism (hsa00230)
- Pyrimidine metabolism (hsa00240)

## Class
- Antineoplastic
- DG02018  Antimetabolite
- DG01958  Nucleic acid derivative, antineoplastic

## Classification
- Anatomical Therapeutic Chemical (ATC) classification > L ANTINEOPLASTIC AND IMMUNOMODULATING AGENTS > L01 ANTINEOPLASTIC AGENTS > L01B ANTIMETABOLITES > L01BB Purine analogues > L01BB04 Cladribine
- Anatomical Therapeutic Chemical (ATC) classification > L ANTINEOPLASTIC AND IMMUNOMODULATING AGENTS > L04 IMMUNOSUPPRESSANTS > L04A IMMUNOSUPPRESSANTS > L04AA Selective immunosuppressants > L04AA40 Cladribine
- USP drug classification > Antineoplastics > Antimetabolites > Cladribine
- USP drug classification > Central Nervous System Agents > Multiple Sclerosis Agents > Cladribine
- Therapeutic category of drugs in Japan > 4  Agents affecting cellular function > 42  Antineoplastics > 429  Miscellaneous > 4291  Other Antitumors
- Drug groups > Antineoplastic > DG02018  Antimetabolite > DG01958  Nucleic acid derivative, antineoplastic
- Drug classes > Antineoplastic > DG02018  Antimetabolite
- Target-based classification of drugs > Enzymes > Oxidoreductases (EC1) > Ribonucleoside-diphosphate reductase > RRM1
- New drug approvals in Europe [br08329.html] > European public assessment reports (EPAR) authorised medicine
- New drug approvals in Japan [br08318.html] > Drugs with new active ingredients

## Comment
- Therapeutic category: 4291
- ATC code: L01BB04 L04AA40
- Product: D01370<JP/US>

## Cross-references
- CAS: 4291-63-8
- PubChem: 7848433
- PDB-CCD: CL9[PDBj]
- LigandBox: D01370
- NIKKAJI: J446.344G
